HMBOX1
Organism: Homo sapiens
Identifier: Q6NT76
Protein name: Homeobox-containing protein 1

Regulation collected from pathway and interaction resources:
1. Signalling regulators without a cited paper, each activates HMBOX1: BMP1 [Wang]
2. AR (Androgen receptor) regulates transcription of HMBOX1 [HTRIdb; PMID 20610535]
3. hsa-miR-30c-1* targets the mRNA of HMBOX1 [miRTarBase; PMID 22320217]
4. Binding partners, no direction known: ABITRAM [HuRI, IntAct; PMID 25416956, 32296183]; ASB7 [HINT, HuRI, IntAct; PMID 33961781, 25416956]; BYSL [HuRI, InnateDB, IntAct; PMID 25416956, 32296183]; C8orf33 [HuRI, IntAct; PMID 25416956, 32296183]; CBX8 [HuRI, IntAct; PMID 25416956, 32296183]; DYNLL1 [HINT, HuRI, IntAct; PMID 33961781, 32296183]; DYNLL2 [HINT, IntAct; PMID 33961781, 25416956, 31515488]; FAM161A [HuRI, IntAct; PMID 25416956, 32296183]; HMBOX1 [HINT, HuRI, IntAct; PMID 23685356, 25416956, 32296183]; KAT5 [HuRI, IntAct; PMID 25416956, 32296183]; MFAP1 [HuRI, IntAct; PMID 25416956, 32296183]; RPL9P7 [HuRI, IntAct; PMID 25416956, 32296183]; SH2D4A [HuRI, IntAct; PMID 25416956, 32296183]; WT1 [HINT, HuRI; PMID 27229929]; ZNF417 [HuRI, IntAct; PMID 25416956, 32296183]; ZNF581 [HuRI, IntAct; PMID 25416956, 32296183]

Intercellular roles and location: intracellular